# Nivolumab and relatlimab
KEGG drug D12334
Also called: Nivolumab and relatlimab-rmbw; Opdualag (TN)

Properties
- Type: Monoclonal antibody combination
- Component: Nivolumab, Relatlimab

Efficacy
- Antineoplastic, Immune checkpoint inhibitor

Diseases
- Melanoma

Class
- Antineoplastic
- DG02938  Immune checkpoint inhibitor

Classification
- Anatomical Therapeutic Chemical (ATC) classification > L ANTINEOPLASTIC AND IMMUNOMODULATING AGENTS > L01 ANTINEOPLASTIC AGENTS > L01F MONOCLONAL ANTIBODIES AND ANTIBODY DRUG CONJUGATES > L01FY Combinations of monoclonal antibodies and antibody drug conjugates > L01FY02 Nivolumab and relatlimab
- Drug groups > Antineoplastic > DG02938  Immune checkpoint inhibitor
- Drug classes > Antineoplastic > DG02938  Immune checkpoint inhibitor
- New drug approvals in the USA [br08319.html] > New molecular entities and new therapeutic biological products
- New drug approvals in Europe [br08329.html] > European public assessment reports (EPAR) authorised medicine

Comment
- ATC code: L01FY02
- Product: D12334<US>

Cross-references
- PubChem: 497620747
